EC 3.5.3.1: arginase (BRENDA) (part 3 of 8)
Reaction: L-arginine + H2O = L-ornithine + Urea

Protein in Rattus norvegicus: studied in [Ratner 1973, Kaysen 1973, Fujimoto 1976, Aguirre 1983, Grody 1987, Fuentes 1991, Hrabak 1994, Han 2002, Lavulo 2001, Tormanen 2001, Reisser 2002, Tormanen 2003, Colleluori 2005, Yasuda 2004, Tormanen 2006, Hirata 2006, Steppan 2006, Holan 2006, Schnorr 2008, Matthiesen 2008, Demougeot 2007, Leopoldini 2009, Venkatakrishnan 2010, Agunloye 2019]; Arg1 (P07824) [Busnel 2005, Lerzynski 2006, Shishova 2009, Dowling 2008]; recombinant enzyme [Shin 2004]; Arg2 (O08701), Arg1 (P07824) (Arg2 (O08701): Sprague-Dawley rat, fetus, newborn, adult; Arg1 (P07824): Sprague-Dawley rat, fetus, newborn, adult) [Belik 2008]
Reaction and mechanism in Rattus norvegicus: L-arginine + H2O = L-ornithine + urea (thermodynamic data) [Fuentes 1991]; L-arginine + H2O = L-ornithine + urea (Asn130 and Ser137 are involved in substrate binding and catalysis) [Han 2002]; L-arginine + H2O = L-ornithine + urea (H141 serves as an acid/base catalyst, deprotonating the metal-bridging water molecule to generate the metal-bridging hydroxide nucleophile, and by protonating the amino group of the product to facilitate its departure) [Colleluori 2005]
Natural substrates and products in Rattus norvegicus: L-arginine + H2O -> ? [Ratner 1973]; L-arginine + H2O -> L-ornithine + urea [Han 2002, Reisser 2002, Matthiesen 2008, Demougeot 2007, Agunloye 2019]; mitochondrial isoform arginase II negatively regulates NO synthase 1 activity by limiting substrate availability in its microdomain [Steppan 2006]; L-arginine + H2O -> L-ornithine + urea (arginase competes with nitric oxide synthases for L-arginine as the common substrate) [Schnorr 2008]
Substrates and products in Rattus norvegicus: L-arginine + H2O -> L-ornithine + urea [Ratner 1973, Kaysen 1973, Fujimoto 1976, Aguirre 1983, Grody 1987, Fuentes 1991, Hrabak 1994, Tormanen 2001, Yasuda 2004, Belik 2008, Shishova 2009, Dowling 2008, Leopoldini 2009]; canavanine + H2O -> urea + NH2OCH2CH2CH(NH2)COOH [Kaysen 1973, Fuentes 1991]; 1-nitro-3-guanidinobenzene + H2O -> 3-nitrobenzenamine + urea (synthetic chromophoric substrate, low activity) [Han 2002]; 4-guanidino-2-nitrophenylacetic acid + H2O -> 4-amino-2-nitrophenylacetate + urea [Han 2002]; 4-guanidino-3-nitrobenzoic acid + H2O -> 4-amino-3-nitrobenzoate + urea [Han 2002]; L-thioarginine + H2O -> (2S)-2-amino-5-mercaptopentanoate + urea [Han 2002]; S-(4-aminobutyl)isothiourea + H2O -> ? [Han 2002]; thioguanidino-valeric acid + H2O -> ? [Han 2002]; model cluster used to simulate the active site of arginase is built starting from the 1.7 A X-ray structure of rat liver arginase complexed with the inhibitor 2(S)-amino-6-boronohexanoic acid (ABH) [Leopoldini 2009]
Metals and ions in Rattus norvegicus: Mn2+ (no effect on rat kidney enzyme) [Kaysen 1973]; Mn2+ [Fujimoto 1976, Grody 1987, Fuentes 1991, Hrabak 1994, Han 2002]; Mn2+ (dependent on, manganese-metalloenzyme, wild-type enzyme contains 1.97 mol Mn2+ per mol of subunit, mutants R308A and R308E contain 2.1 mol, and mutant R308K 1.25 mol per mol of subunit) [Lavulo 2001]; Co2+ (activates isozyme II 1.46fold, no activation of isozyme I) [Tormanen 2001]; Mn2+ (dependent on, manganese-metalloenzyme, activates isozyme I, slightly, and isozyme II) [Tormanen 2001]; isozymes are not affected by Mg2+ and Ca2+ [Tormanen 2001]; Mn2+ (binuclear manganese metalloenzyme) [Shishova 2009]; Mn2+ (manganese metalloenzyme, Mn2+-Mn2+ cluster in the active site of each monomer) [Dowling 2008]; Mn2+ (arginase is a better biological catalyst for arginine hydrolysis when both cations are retained and a hydroxide ion is present in the active site bridging the two Mn metal centers) [Leopoldini 2009]
Activators (+) in Rattus norvegicus: L-arginine (strong substrate activation of the kidney enzyme at concentrations above 4 mM) [Tormanen 2003]; lipopolysaccharide (0.001 mg/ml cause a 2fold increase in arginase activity and a marked increase in mRNA encoding arginase I) [Matthiesen 2008]; hydralazine (treatment with 20 mg/kg/day hydralazine for 5 weeks causes increased arginase activity in hypertensive rats) [Demougeot 2007]
Inhibitors (-) in Rattus norvegicus: Borate (buffer) [Kaysen 1973]; Cd2+ [Kaysen 1973]; Co2+ [Kaysen 1973, Fuentes 1991]; DL-homocysteine [Kaysen 1973]; Fe2+ [Kaysen 1973]; Hg2+ [Kaysen 1973]; L-canavanine [Kaysen 1973]; L-glutamate [Kaysen 1973]; L-homoarginine [Kaysen 1973]; L-isoleucine [Kaysen 1973]; L-leucine [Kaysen 1973]; L-lysine [Kaysen 1973]; L-methionine [Kaysen 1973]; L-ornithine [Kaysen 1973, Hrabak 1994, Yasuda 2004]; L-proline [Kaysen 1973]; L-valine [Kaysen 1973, Lerzynski 2006]; NaCl [Kaysen 1973]; Ni2+ [Kaysen 1973]; L-tryptophan [Fujimoto 1976]; Cu2+ [Fuentes 1991]; Zn2+ [Fuentes 1991]; 2-amino-6-boronohexanoic acid [Han 2002]; Boric acid [Han 2002]; isothiourea homologues undergo rapid non-enzymic rearrangement to probably give inhibitory compouds, overview [Han 2002]; Al3+ (no inhibition of isozyme I, 33% inhibition of isozyme II) [Tormanen 2001]; Cd2+ (10% inhibition of isozyme I, 86% inhibition of isozyme II) [Tormanen 2001]; Cu2+ (56% inhibition of isozyme I, 69% inhibition of isozyme II, non-linear allosteric inhibition for isozymes I and II, inhibition is increased with isozyme I by preincubation with the metal ions, not with isozyme II) [Tormanen 2001]; Fe3+ (12% inhibition of isozyme I, 36% inhibition of isozyme II) [Tormanen 2001]; Hg2+ (80% inhibition of isozyme I, 96% inhibition of isozyme II, non-linear allosteric inhibition for isozymes I and II, inhibition is increased with isozyme I by preincubation with the metal ions, not with isozyme II) [Tormanen 2001]; effect of preincubation of the isozymes with metal ions, overview [Tormanen 2001]; Ni2+ (no inhibition of isozyme I, 11% inhibition of isozyme II) [Tormanen 2001]; Pb2+ (74% inhibition of isozyme I, 92% inhibition of isozyme II) [Tormanen 2001]; Zn2+ (13% inhibition of isozyme I, 75% inhibition of isozyme II) [Tormanen 2001]; Nomega-nitro-L-arginine methyl ester (i.e. L-NAME, inhibition of enzyme from liver and colon cancer cells in vitro and in vivo) [Reisser 2002]; fluoride (substrate inhibition of liver enzyme at concentration above 4 mM, the kidney enzyme is more sensitive and is inhibited uncompetitively, at narrow L-arginie concentration, at 1 mM, preincubation with F- does not affect the enzymes) [Tormanen 2003]; diethyl dicarbonate (second-order rate constant of 113 per M and s for inactivation process. L-ornithine partially protects, L-ornithine plus borate completely protect) [Colleluori 2005]; S-(2-boronoethyl)-L-cysteine (i.e. BEC, 50% inhibition at 0.005 mM, pH 7.4, or at 0.020 mM, pH 9.0) [Busnel 2005]
Inhibitors (-) in Rattus norvegicus: S-(2-boronomethyl)-L-cysteine (i.e. BMC, 50% inhibition at 3.8 mM, pH 7.4, or at 7.5 mM, pH 9.0) [Busnel 2005]; S-(2-boronomethyl)-L-homocysteine (i.e. BMHC, 50% inhibition at 0.35 mM, pH 7.4, or above 1 mM, pH 9.0) [Busnel 2005]; (2S,5E)-2-amino-7-oxohept-5-enoic acid [Shin 2004]; (S)-2-amino-7-oxoheptanoic acid [Shin 2004, Dowling 2008]; Nomega-hydroxy-L-arginine [Yasuda 2004]; Cd2+ (mixed competitive inhibitor. Kidney enzyme is more sensitive to inhibition than liver enzyme. Cd2+ enhances substrate activation of kidney enzyme while still being inhibitory. Cd2+ is also inhibitory to kidney enzyme in presence of Mn2+) [Tormanen 2006]; S-(2-boronoethyl)-L-cysteine (inhibition results in augmented Ca2+-dependent NO synthase activity and NO production in isolated myocytes) [Steppan 2006]; (-)-epicatechin ((-)-epicatechin leads to a decreased arginase-2 mRNA expression after 24 h of incubation, in contrast a weak basal arginase-1 mRNA expression is not affected) [Schnorr 2008]; flavanol-rich cocoa (cocoa flavanols lower arginase-2 mRNA expression and activity) [Schnorr 2008]; cycloheximide (inhibits protein synthesis) [Matthiesen 2008]; ebselen does not inhibit arginase, apocynin does not affect the stability of arginase I mRNA but accelerates the decline of arginase activity when protein synthesis is inhibited by cycloheximide [Matthiesen 2008]; Nomega-hydroxy-nor-L-arginine (nor-NOHA; nor-NOHA) [Belik 2008]; 2(S)-amino-6-boronohexanoic acid [Shishova 2009, Leopoldini 2009]; S-(2-boronoethyl)-L-cysteine [Shishova 2009]; caffeic acid (inhibiting arginase activity by caffeic acid and chlorogenic acid might be a possible mechanism by which they exert their cardio-protective effect) [Agunloye 2019]; chlorogenic acid (inhibiting arginase activity by caffeic acid and chlorogenic acid might be a possible mechanism by which they exert their cardio-protective effect) [Agunloye 2019]
Ki in Rattus norvegicus: inhibition kinetics [Tormanen 2001]; 0.06 mM for (S)-2-amino-7-oxoheptanoic acid (pH 9.5) [Shin 2004]; 0.36 mM for (2S,5E)-2-amino-7-oxohept-5-enoic acid (pH 9.5) [Shin 2004]; 0.05 mM for Nomega-hydroxy-L-arginine (pH 9.5, 37°C, liver enzyme) [Yasuda 2004]; 0.061 mM for Nomega-hydroxy-L-arginine (pH 9.5, 37°C, enzyme from submandibular gland) [Yasuda 2004]; 1.4 mM for L-ornithine (pH 9.5, 37°C, liver enzyme) [Yasuda 2004]; 7.8 mM for L-ornithine (pH 9.5, 37°C, enzyme from submandibular gland) [Yasuda 2004]; 0.000125 mM for S-(2-boronoethyl)-L-cysteine (T135S mutant) [Shishova 2009]; 0.0004 mM for S-(2-boronoethyl)-L-cysteine (wild type) [Shishova 2009]; 0.0045 mM for S-(2-boronoethyl)-L-cysteine (T135A mutant) [Shishova 2009]; 0.013 mM for S-(2-boronoethyl)-L-cysteine (N130A mutant) [Shishova 2009]; 0.06 mM for (S)-2-amino-7-oxoheptanoic acid [Dowling 2008]
KM in Rattus norvegicus: 2.05 mM for L-Arg (membrane bound form) [Fuentes 1991]; 130 mM for L-Arg (membrane bound form) [Fuentes 1991]; 0.007 mM for 4-guanidino-3-nitrobenzoic acid (pH 9.0) [Han 2002]; 0.01 mM for 4-guanidino-2-nitrophenylacetic acid (pH 9.0) [Han 2002]; 0.5 mM for L-thioarginine (pH 9.0) [Han 2002]; 1.4 mM for L-arginine (pH 9.0) [Han 2002]; 1.6 mM for 1-nitro-3-guanidinobenzene (pH 9.0) [Han 2002]; 2.1 mM for thioguanidino-valeric acid (pH 9.0) [Han 2002]; 4 mM for S-(4-aminobutyl)isothiourea (pH 9.0) [Han 2002]; 1.07 mM for L-arginine (wild-type enzyme, pH 9.0) [Lavulo 2001]; 2.5 mM for L-arginine (mutant R308A, pH 9.0) [Lavulo 2001]; 2.6 mM for L-arginine (mutant R308E, pH 9.0) [Lavulo 2001]; 2.7 mM for L-arginine (mutant R308K, pH 9.0) [Lavulo 2001]; 1 mM for L-arginine (wild type) [Shishova 2009]; 2.5 mM for L-arginine (T135S mutant, KM increases 2.5fold relatively to values measured for the wild-type enzyme) [Shishova 2009]; 13 mM for L-arginine (T135A mutant, KM is increased 13fold relatively to values measured for the wild-type enzyme) [Shishova 2009]; 13.9 mM for L-arginine (D183A mutant) [Shishova 2009]; 19.3 mM for L-arginine (N130F mutant) [Shishova 2009]; 21.4 mM for L-arginine (N130Y mutant) [Shishova 2009]; 50 mM for L-arginine (N130A mutant) [Shishova 2009]; 1 mM for L-arginine [Dowling 2008]
kcat in Rattus norvegicus: 0.0015 s-1 for 1-nitro-3-guanidinobenzene (pH 9.0) [Han 2002]; 0.013 s-1 for thioguanidino-valeric acid (pH 9.0) [Han 2002]; 0.058 s-1 for 4-guanidino-3-nitrobenzoic acid (pH 9.0) [Han 2002]; 0.09 s-1 for 4-guanidino-2-nitrophenylacetic acid (pH 9.0) [Han 2002]; 3.33 s-1 for S-(4-aminobutyl)isothiourea (pH 9.0) [Han 2002]; 250 s-1 for L-arginine (pH 9.0) [Han 2002]; 300 s-1 for L-thioarginine (pH 9.0) [Han 2002]; 72 s-1 for L-arginine (mutant R308K, pH 9.0) [Lavulo 2001]; 84 s-1 for L-arginine (mutant R308A, pH 9.0) [Lavulo 2001]; 89 s-1 for L-arginine (mutant R308E, pH 9.0) [Lavulo 2001]; 220 s-1 for L-arginine (wild-type enzyme, pH 9.0) [Lavulo 2001]; 4.8 s-1 for L-arginine (N130F mutant) [Shishova 2009]; 14.7 s-1 for L-arginine (D183A mutant) [Shishova 2009]; 17 s-1 for L-arginine (N130Y mutant) [Shishova 2009]; 220 s-1 for L-arginine (N130A mutant) [Shishova 2009]; 260 s-1 for L-arginine (T135A mutant, is reduced 26% relative to values measured for the wild-type enzyme) [Shishova 2009]; 350 s-1 for L-arginine (wild type) [Shishova 2009]; 350 s-1 for L-arginine (T135S mutant, kcat is unchanged relatively to values measured for the wild-type enzyme) [Shishova 2009]
Specific activity in Rattus norvegicus: 23.9 µmol/min/mg [Aguirre 1983]; 20.3 µmol/min/mg (pH 9.5, 37°C, enzyme from parotid gland) [Yasuda 2004]; 30.8 µmol/min/mg (pH 9.5, 37°C, enzyme from submandibular gland) [Yasuda 2004]; 41.5 µmol/min/mg (pH 9.5, 37°C, enzyme from sublingual gland) [Yasuda 2004]; 562 µmol/min/mg (pH 9.5, 37°C, enzyme from liver) [Yasuda 2004]
Localisation in Rattus norvegicus: mitochondrion [Kaysen 1973, Venkatakrishnan 2010]; plasma membrane [Fuentes 1991]; cytosol [Yasuda 2004, Dowling 2008]; particle-bound [Yasuda 2004]; mitochondrion (of myocyte) [Steppan 2006]
Source tissue in Rattus norvegicus: kidney [Kaysen 1973, Tormanen 2003, Tormanen 2006, Schnorr 2008]; liver [Kaysen 1973, Aguirre 1983, Grody 1987, Fuentes 1991, Han 2002, Lavulo 2001, Reisser 2002, Tormanen 2003, Colleluori 2005, Tormanen 2006, Dowling 2008, Leopoldini 2009, Venkatakrishnan 2010]; small intestine [Fujimoto 1976]; kidney (isozyme II) [Tormanen 2001]; liver (isozyme I) [Tormanen 2001]; colonic cancer cell [Reisser 2002]; liver (highest enzymic activity) [Yasuda 2004]; salivary gland (submandibular, sublingual, and parotid gland, 3.6-7.3% of the activity in liver. In submandibluar gland, presence of both isoform arginase I and arginase II) [Yasuda 2004]; myometrium (significant decrease of enzyme activity during 7th-21st day of gestation, significant increase in enzyme activity at term gestation, day 22. Gestational changes in enzyme activity negatively correlate with those in cyclic GMP production and positively correlate with those in endogenous NO synthase inhibitors and endothelin-1 contents. Enhanced enzyme activity at term gestation may be implicated in increasing myometrial contractions mediated by increase in endothelin-1) [Hirata 2006]; hepatocyte (24h culture, both enzyme and NOS-2 activity depend strongly on extracellular L-arginine concentrations. Competing for L-arginine influx by addition of L-lysine results in 60-70% inhibition of enzyme. Addition of enzyme inhibitor L-valine to cells leads to 80-90% decrease in enzyme activity and 25% increase in NOS-2 activity) [Lerzynski 2006]; heart (heart homogenate) [Steppan 2006]; myocyte (isolated myocyte, isoform arginase II) [Steppan 2006]; rejection of skin xenografts, but not allografts, is associated with a local high production of Th2 cytokines IL-4 and IL-10, overexpression of enzyme, strongly enhanced enzyme activity and attenuated NO generation in the graft [Holan 2006]; skin (rejection of skin xenografts, but not allografts, is associated with a local high production of Th2 cytokines IL-4 and IL-10, overexpression of enzyme, strongly enhanced enzyme activity and attenuated NO generation in the graft) [Holan 2006]; macrophage (alveolar macrophage) [Matthiesen 2008]; aorta [Demougeot 2007]; blood plasma [Demougeot 2007, Agunloye 2019]; bronchus [Belik 2008]; lung (developmental changes in arginase expression and activity in the lung) [Belik 2008]; arginase II is regulated developmentally, and both expression and activity are maximal during fetal life [Belik 2008]; pulmonary artery [Belik 2008]
Source tissue in Rattus norvegicus: vascular smooth muscle cell [Dowling 2008]; heart [Agunloye 2019]
Variants in Rattus norvegicus: R308A (site-directed mutagenesis, 17% activity compared to the wild-type enzyme, mutant forms monomers instead of trimers like the wild-type enzyme, reduced unfolding temperature compared to the wild-type enzyme) [Lavulo 2001]; R308E (site-directed mutagenesis, 17% activity compared to the wild-type enzyme, mutant forms monomers instead of trimers like the wild-type enzyme, reduced unfolding temperature compared to the wild-type enzyme) [Lavulo 2001]; R308K (site-directed mutagenesis, 13% activity compared to the wild-type enzyme, mutant forms monomers instead of trimers like the wild-type enzyme, reduced unfolding temperature compared to the wild-type enzyme) [Lavulo 2001]; mutation of H141 to study its role in catalysis [Colleluori 2005]; D183A (site-directed mutagenesis. KM is increased 14fold, whereas the value of kcat is reduced 24fold, relative to values measured for the wild-type enzyme) [Shishova 2009]; N130A (site-directed mutagenesis. The value of KM is increased 50fold, whereas the value of kcat is reduced only 37%, relative to values measured for the wild-type enzyme) [Shishova 2009]; N130F (site-directed mutagenesis) [Shishova 2009]; N130Y (site-directed mutagenesis) [Shishova 2009]; T135A (site-directed mutagenesis, substitution of T135 with Ala destroys hydrogen-bonding potential) [Shishova 2009]; T135S (site-directed mutagenesis, substitution of T135 with serine conserves hydrogen-bonding potential) [Shishova 2009]
Subunits in Rattus norvegicus: tetramer (4 * 30800, sedimentation equilibrium urea) [Ratner 1973]; monomer (1 * 30000-34000, mutant enzymes R308A, R308E, and R308K) [Lavulo 2001]; trimer (3 * 35000, SDS-PAGE, wild-type enzyme) [Lavulo 2001]; isolated myocyte, enzyme arginase II co-immunoprecipitates with NO synthase 1, but not with NO synthase 3 [Steppan 2006]; trimer (trimeric quaternary structure in which each monomer adopts an alpha/betafold consisting of a central parallel eight-stranded beta-sheet flanked on both sides by several alpha-helices) [Dowling 2008]
Molecular weight in Rattus norvegicus: 30800 Da (4 * 30800, sedimentation equilibrium urea) [Ratner 1973]; 120000 Da (gel filtration) [Fujimoto 1976]; 30000 Da (mutants R308A and R308E, gel filtration) [Lavulo 2001]; 34000 Da (mutant R308K, gel filtration) [Lavulo 2001]; 35000 Da (3 * 35000, SDS-PAGE, wild-type enzyme) [Lavulo 2001]; 94400 Da (wild-type enzyme, gel filtration) [Lavulo 2001]
pH optimum in Rattus norvegicus: 9.8 [Fuentes 1991]; 9 (assay at) [Han 2002, Lavulo 2001]; 7 (assay at) [Tormanen 2001]; 9.5 [Reisser 2002]
Temperature optimum in Rattus norvegicus: 37 °C (assay at) [Tormanen 2001, Reisser 2002]; enzyme activity assay at room temperature [Shishova 2009]
Thermal stability in Rattus norvegicus: frozen: rapid loss of activity [Kaysen 1973]; 4 °C (no loss of activity after 12 days) [Kaysen 1973]; 60 °C (no loss of activity after 10 min) [Kaysen 1973]
Stability in Rattus norvegicus: L-valine, 25 mM, stabilizes during purification [Fujimoto 1976]
Storage in Rattus norvegicus: -10°C or 4°C, unstable [Fujimoto 1976]
Crystal structure in Rattus norvegicus: recombinant R308K mutant, X-ray diffraction structure determination and analysis at 3.0 A resolution [Lavulo 2001]; isoform arginase I in complex with inhibitor (S)-2-amino-7-oxoheptanoic acid. Inhibitor aldehyde moiety is hydrated to form the gem-diol, one hydroxyl group bridges the Mn2+ cluster and donates a hydrogen bond to D128, and the second hydroxyl group donates a hydrogen bond to E277 [Shin 2004]; T135A rat arginase I-BEC complex and unliganded N130A rat arginase I are crystallized by the hanging drop vapor diffusion method at 4°C [Shishova 2009]
Cloning in Rattus norvegicus: overexpression of wild-type and mutant enzymes in Escherichia coli BL21(DE3) [Lavulo 2001]; mutants are overexpressed and purified from Escherichia coli BL21(DE3) cells using a pET29b expression vector [Shishova 2009]
Purification in Rattus norvegicus: recombinant wild-type and mutant enzymes from Escherichia coli [Lavulo 2001]
Application in Rattus norvegicus: medicine (significant decrease of enzyme activity during 7th-21st day of gestation, significant increase in enzyme activity at term gestation, day 22. Gestational changes in enzyme activity negatively correlate with those in cyclic GMP production and positively correlate with those in endogenous NO synthase inhibitors and endothelin-1 contents. Enhanced enzyme activity at term gestation may be implicated in increasing myometrial contractions mediated by increase in endothelin-1) [Hirata 2006]; medicine (rejection of skin xenografts, but not allografts, is associated with a local high production of Th2 cytokines IL-4 and IL-10, overexpression of enzyme, strongly enhanced enzyme activity and attenuated NO generation in the graft. Upregulation of enzyme activity limits the bioavailability of L-arginine for the inducible NO synthase and thus attenuates generation of NO by the graft-infiltrating macrophages) [Holan 2006]; pulmonary vascular and airway diseases in which arginase activity is increased are associated with decreased NO production and reduced smooth muscle relaxation [Belik 2008]; medicine (enzyme serves as a therapeutic target for the treatment of asthma, erectile dysfunction, and atherosclerosis) [Shishova 2009]; analysis (arginase activity may interfere in nitric oxide activity assay. A nitric oxide synthase-independent radioactive signal in mitochondrial samples analyzed for nitric oxide synthase-catalyzed [14C]-L-arginine to [14C]-L-citrulline conversion is due to the arginase-catalyzed conversion of [14C]-L-arginine to [14C]-urea. The results, in addition to reconfirming the absence of nitric oxide synthase activity in rat liver MT, show the need to include arginase inhibitors in studies using mitochondrial samples in order to avoid confounding results when using nitric oxide synthase activity assays) [Venkatakrishnan 2010]
Names used in Rattus norvegicus: arginase-2 [Schnorr 2008]; arginase I [Matthiesen 2008, Demougeot 2007, Belik 2008, Shishova 2009, Dowling 2008]; arginase II [Demougeot 2007, Belik 2008]; arginase [Belik 2008, Shishova 2009, Dowling 2008, Leopoldini 2009]; L-arginine amidinohydrolase [Leopoldini 2009]

Protein in Helicobacter pylori: studied in [Mendz 1998, McGee 2006, Zabaleta 2004, Viator 2008, Srivastava 2010a, Azizian 2010, Srivastava 2010b, Srivastava 2011]; gene rocF [McGee 2004]; HP_1399 (O25949) [Zhang 2011]
Natural substrates and products in Helicobacter pylori: L-arginine + H2O -> L-ornithine + urea (enzyme is involved in acid resistance and inhibits host nitric oxide production) [McGee 2004]
Substrates and products in Helicobacter pylori: L-arginine + H2O -> L-ornithine + urea [Mendz 1998, McGee 2004, Viator 2008, Srivastava 2010a, Srivastava 2010b, Srivastava 2011]
Metals and ions in Helicobacter pylori: Co2+ (activating) [Mendz 1998]; Mn2+ (activating) [Mendz 1998]; Ni2+ (activation) [Mendz 1998]; Co2+ (required) [McGee 2004]; Co2+ (required, activates, best metal cofactor) [McGee 2004]; Mn2+ (activates slightly, 14.6% of the activity with Co2+) [McGee 2004]; Mn2+ (15-20% of the activity with Co2+) [McGee 2004]; metalloenzyme, a metal ion is absolutely required for activity, no activation with Zn2+, Cu2+, Fe2+, Ca2+, and Mg2+ [McGee 2004]; Ni2+ (activates slightly, 6.1% of the activity with Co2+) [McGee 2004]; Ni2+ (6-30% of the activity with Co2+) [McGee 2004]; Co2+ (enzyme is optimally active with cobalt at pH 6) [Viator 2008]; Co2+ (enzyme is selective for Co2+) [Srivastava 2010a]; Co2+ (the Co2+- and Mn2+-reconstituted enzymes exhibit cooperative mechanism of arginine hydrolysis, and undergo self-association and activation with increasing concentrations. Co2+ ions play a more important role in the local tertiary structure of the protein than Mn2+) [Srivastava 2010b]; Mn2+ (the Co2+- and Mn2+-reconstituted enzymes exhibit cooperative mechanism of arginine hydrolysis, and undergo self-association and activation with increasing concentrations. Co2+ ions play a more important role in the local tertiary structure of the protein than Mn2+) [Srivastava 2010b]; Co2+ (metal preference in decreasing order: Co2+, Ni2+, Mn2+. Heat-activation in presence of metal ion is essential for activation of apo-enzyme) [Zhang 2011]; Mn2+ (metal preference in decreasing order: Co2+, Ni2+, Mn2+. Heat-activation in presence of metal ion is essential for activation of apo-enzyme) [Zhang 2011]; Ni2+ (metal preference in decreasing order: Co2+, Ni2+, Mn2+. Heat-activation in presence of metal ion is essential for activation of apo-enzyme) [Zhang 2011]
Activators (+) in Helicobacter pylori: activation at 50-55°C in presence of Co2+ [McGee 2004]; Trx1 (thioredoxin Trx1, stimulation by acting as a chaperone) [McGee 2006]
Inhibitors (-) in Helicobacter pylori: acetyl hydroxamate [Mendz 1998]; Cd2+ [Mendz 1998]; Cu2+ [Mendz 1998]; EDTA [Mendz 1998]; NH4+ [Mendz 1998]; Urea [Mendz 1998]; Zn2+ [Mendz 1998]; 2-mercaptoethanol (50% inhibition at 0.8 mM) [McGee 2004]; dithiothreitol (50% inhibition at 0.025 mM) [McGee 2004]; DTT (50% inhibition at 0.025 mM) [McGee 2004]; diethylene triamine-nitric oxide (50% inhibition at 2 mM) [McGee 2006]; hydrogen peroxide (50% inhibition at 0.003 mM) [McGee 2006]; S-nitrosoglutathione (50% inhibition at 0.050 mM) [McGee 2006]; sodium nitroprusside (50% inhibition at 0.005 mM) [McGee 2006]; dithiothreitol (enzyme depleted of metal and reconstituted with Co2+, complete loss of activiy. Enzyme reconstitued with Mn2+, 20% loss of activity. Loss of catalytic activity in the wild-type protein with dithiothreitol is due to the interaction with Co2+) [Srivastava 2010a]; 2-mercaptoethanol [Zhang 2011]; dithiothreitol [Zhang 2011]; Nomega-hydroxy-nor-arginine [Zhang 2011]; S-(2-boronoethyl)-L-cysteine [Zhang 2011]
IC50 in Helicobacter pylori: 0.01 mM for dithiothreitol (pH 7.5, 37°C) [Zhang 2011]; 0.03 mM for 2-mercaptoethanol (pH 7.5, 37°C) [Zhang 2011]; 0.5 mM for Nomega-hydroxy-nor-arginine (pH 7.5, 37°C) [Zhang 2011]; 1 mM for S-(2-boronoethyl)-L-cysteine (pH 7.5, 37°C) [Zhang 2011]
KM in Helicobacter pylori: 22 mM for L-Arg [Mendz 1998]; 21.8 mM for L-arginine (pH 7.1, 37°C) [McGee 2004]; 21.8 mM for L-arginine (pH 7.1, 37°C, recombinant enzyme) [McGee 2004]; 5 mM for L-arginine (mutant C73A, pH 7.2, 37°C) [Srivastava 2010a]; 6 mM for L-arginine (mutant C66A, pH 7.2, 37°C) [Srivastava 2010a]; 6.2 mM for L-arginine (wild-type, pH 7.2, 37°C) [Srivastava 2010a]; 6.7 mM for L-arginine (pH 5.0, 37°C, Mn2+-activited enzyme, K0.5 value, Hill-coefficient 1.6) [Srivastava 2010b]; 8.4 mM for L-arginine (pH 5.0, 37°C, Co2+-activited enzyme, K0.5 value, Hill-coefficient 2.1) [Srivastava 2010b]; 3.1 mM for L-arginine (mutant S89G, Mn2+-activated, pH 5.0, 37°C, Hill coefficient 2.1) [Srivastava 2011]; 4.4 mM for L-arginine (mutant H91A, Co2+-activated, pH 5.0, 37°C, Hill coefficient 2.3) [Srivastava 2011]; 5.2 mM for L-arginine (mutant A92S, Mn2+-activated, pH 5.0, 37°C, Hill coefficient 1.6) [Srivastava 2011]; 5.9 mM for L-arginine (mutant A92S, Co2+-activated, pH 5.0, 37°C, Hill coefficient 1.9) [Srivastava 2011]; 5.9 mM for L-arginine (mutant S89G, Co2+-activated, pH 5.0, 37°C, Hill coefficient 2.2) [Srivastava 2011]; 6.3 mM for L-arginine (mutant S88G, Co2+-activated, pH 5.0, 37°C, Hill coefficient 2.0) [Srivastava 2011]; 6.4 mM for L-arginine (mutant E90A, Co2+-activated, pH 5.0, 37°C, Hill coefficient 1.7) [Srivastava 2011]; 6.7 mM for L-arginine (mutant S88G/A92S, Co2+-activated, pH 5.0, 37°C, Hill coefficient 2.0) [Srivastava 2011]; 6.7 mM for L-arginine (wild-type, Mn2+-activated, pH 5.0, 37°C, Hill coefficient 1.6) [Srivastava 2011]; 8.4 mM for L-arginine (wild-type, Co2+-activated, pH 5.0, 37°C, Hill coefficient 2.1) [Srivastava 2011]; 8.7 mM for L-arginine (mutant S88G, Mn2+-activated, pH 5.0, 37°C, Hill coefficient 2.4) [Srivastava 2011]; 9.2 mM for L-arginine (mutant S88G/A92S, Mn2+-activated, pH 5.0, 37°C, Hill coefficient 2.2) [Srivastava 2011]
kcat in Helicobacter pylori: 0.37 s-1 for L-arginine (mutant C66A, pH 7.2, 37°C) [Srivastava 2010a]; 0.52 s-1 for L-arginine (wild-type, pH 7.2, 37°C) [Srivastava 2010a]; 0.53 s-1 for L-arginine (mutant C73A, pH 7.2, 37°C) [Srivastava 2010a]; 0.067 s-1 for L-arginine (pH 5.0, 37°C, Mn2+-activited enzyme) [Srivastava 2010b]; 0.28 s-1 for L-arginine (pH 5.0, 37°C, Co2+-activited enzyme) [Srivastava 2010b]; 0.013 s-1 for L-arginine (mutant E90A, Co2+-activated, pH 5.0, 37°C) [Srivastava 2011]; 0.013 s-1 for L-arginine (mutant H91A, Co2+-activated, pH 5.0, 37°C) [Srivastava 2011]; 0.04 s-1 for L-arginine (mutant S89G, Mn2+-activated, pH 5.0, 37°C) [Srivastava 2011]; 0.067 s-1 for L-arginine (wild-type, Mn2+-activated, pH 5.0, 37°C) [Srivastava 2011]; 0.12 s-1 for L-arginine (mutant S89G, Co2+-activated, pH 5.0, 37°C) [Srivastava 2011]; 0.27 s-1 for L-arginine (mutant S88G, Mn2+-activated, pH 5.0, 37°C) [Srivastava 2011]; 0.28 s-1 for L-arginine (mutant S88G/A92S, Mn2+-activated, pH 5.0, 37°C) [Srivastava 2011]; 0.28 s-1 for L-arginine (wild-type, Co2+-activated, pH 5.0, 37°C) [Srivastava 2011]; 0.84 s-1 for L-arginine (mutant A92S, Mn2+-activated, pH 5.0, 37°C) [Srivastava 2011]; 0.92 s-1 for L-arginine (mutant A92S, Co2+-activated, pH 5.0, 37°C) [Srivastava 2011]; 1.01 s-1 for L-arginine (mutant S88G, Co2+-activated, pH 5.0, 37°C) [Srivastava 2011]; 1.37 s-1 for L-arginine (mutant S88G/A92S, Co2+-activated, pH 5.0, 37°C) [Srivastava 2011]
kcat/KM in Helicobacter pylori: 0.062 mM-1 s-1 for L-arginine (mutant C66A, pH 7.2, 37°C) [Srivastava 2010a]; 0.084 mM-1 s-1 for L-arginine (wild-type, pH 7.2, 37°C) [Srivastava 2010a]; 0.11 mM-1 s-1 for L-arginine (mutant C73A, pH 7.2, 37°C) [Srivastava 2010a]

References:
[Ratner 1973] Ratner, S. Enzymes of arginine and urea synthesis (1973), Adv. Enzymol. Relat. Areas Mol. Biol., 39, 1-90.
[Kaysen 1973] Kaysen, G.A.; Strecker, H.J. Purification and properties of arginase of rat kidney (1973), Biochem. J., 133, 779-788.
[Fujimoto 1976] Fujimoto, M.; Kameji, T.; Kanaya, A.; Hagihira, H. Purification and properties of rat small intestinal arginase (1976), J. Biochem., 79, 441-449.
[Aguirre 1983] Aguirre, R.; Kasche, V. Catalytically active monomer forms of immobilized arginase (1983), Eur. J. Biochem., 130, 373-381.
[Grody 1987] Grody, W.W.; Dizikes, G.J.; Cederbaum, S.D. Human arginase isozymes (1987), Isozymes Curr. Top. Biol. Med. Res., 13, 181-214.
[Fuentes 1991] Fuentes, J.M.; Campo, M.L.; Soler, G. Physico-chemical properties of hepatocyte plasma-membrane-bound arginase (1991), Arch. Int. Physiol. Biochim. Biophys., 99, 413-417.
[Mendz 1998] Mendz, G.L.; Holmes, E.M.; Ferrero, R.L. In situ characterization of Helicobacter pylori arginase (1998), Biochim. Biophys. Acta, 1388, 465-477.
[Hrabak 1994] Hrabak, A.; Bajor, T.; Temesi, A. Comparison of substrate and inhibitor specificity of arginase and nitric oxide (NO) synthase for arginine analogues and related compounds in murine and rat macrophages (1994), Biochem. Biophys. Res. Commun., 198, 206-212.
[Han 2002] Han, S.; Moore, R.A.; Viola, R.E. Synthesis and evaluation of alternative substrates for arginase (2002), Bioorg. Chem., 30, 81-94.
[McGee 2004] McGee, D.J.; Zabaleta, J.; Viator, R.J.; Testerman, T.L.; Ochoa, A.C.; Mendz, G.L. Purification and characterization of Helicobacter pylori arginase, RocF: unique features among the arginase superfamily (2004), Eur. J. Biochem., 271, 1952-1962.
[Lavulo 2001] Lavulo, L.T.; Sossong, T.M., Jr.; Brigham-Burke, M.R.; Doyle, M.L.; Cox, J.D.; Christianson, D.W.; Ash, D.E. Subunit-subunit interactions in trimeric arginase. Generation of active monomers by mutation of a single amino acid (2001), J. Biol. Chem., 276, 14242-14248.
[Tormanen 2001] Tormanen, C.D. Allosteric inhibition of rat liver and kidney arginase by copper and mercury ions (2001), J. Enzyme Inhib., 16, 443-449.
[Reisser 2002] Reisser, D.; Onier-Cherix, N.; Jeannin, J.F. Arginase activity is inhibited by L-NAME, both in vitro and in vivo (2002), J. Enzyme Inhib. Med. Chem., 17, 267-270.
[Tormanen 2003] Tormanen, C.D. Substrate inhibition of rat liver and kidney arginase with fluoride (2003), J. Inorg. Biochem., 93, 243-246.
[Colleluori 2005] Colleluori, D.M.; Reczkowski, R.S.; Emig, F.A.; Cama, E.; Cox, J.D.; Scolnick, L.R.; Compher, K.; Jude, K.; Han, S.; Viola, R.E.; Christianson, D.W.; Ash, D.E. Probing the role of the hyper-reactive histidine residue of arginase (2005), Arch. Biochem. Biophys., 444, 15-26.
[Busnel 2005] Busnel, O.; Carreaux, F.; Carboni, B.; Pethe, S.; Goff, S.V.; Mansuy, D.; Boucher, J.L. Synthesis and evaluation of new omega-borono-alpha-amino acids as rat liver arginase inhibitors (2005), Bioorg. Med. Chem., 13, 2373-2379.
[Shin 2004] Shin, H.; Cama, E.; Christianson, D.W. Design of amino acid aldehydes as transition-state analogue inhibitors of arginase (2004), J. Am. Chem. Soc., 126, 10278-10284.
[McGee 2006] McGee, D.J.; Kumar, S.; Viator, R.J.; Bolland, J.R.; Ruiz, J.; Spadafora, D.; Testerman, T.L.; Kelly, D.J.; Pannell, L.K.; Windle, H.J. Helicobacter pylori thioredoxin is an arginase chaperone and guardian against oxidative and nitrosative stresses (2006), J. Biol. Chem., 281, 3290-3296.
[Yasuda 2004] Yasuda, N.; Moriwaki, K.; Furuyama, S. Distribution and properties of arginase in the salivary glands of four species of laboratory mammals (2004), J. Comp. Physiol. B, 174, 237-242.
[Tormanen 2006] Tormanen, C.D. Inhibition of rat liver and kidney arginase by cadmium ion (2006), J. Enzyme Inhib. Med. Chem., 21, 119-123.
[Zabaleta 2004] Zabaleta, J.; McGee, D.J.; Zea, A.H.; Hernandez, C.P.; Rodriguez, P.C.; Sierra, R.A.; Correa, P.; Ochoa, A.C. Helicobacter pylori arginase inhibits T cell proliferation and reduces the expression of the TCR zeta-chain (CD3zeta) (2004), J. Immunol., 173, 586-593.
[Hirata 2006] Hirata, M.; Obayashi, S.; Sakamoto, S.; Aso, T.; Imamura, M.; Azuma, H. Involvement of arginase in regulating myometrial contractions during gestation in the rat (2006), Mol. Hum. Reprod., 12, 513-518.
[Lerzynski 2006] Lerzynski, G.; Suschek, C.V.; Kolb-Bachofen, V. In hepatocytes the regulation of NOS-2 activity at physiological L-arginine levels suggests a close link to the urea cycle (2006), Nitric Oxide, 14, 300-308.
[Steppan 2006] Steppan, J.; Ryoo, S.; Schuleri, K.H.; Gregg, C.; Hasan, R.K.; White, A.R.; Bugaj, L.J.; Khan, M.; Santhanam, L.; Nyhan, D.; Shoukas, A.A.; Hare, J.M.; Berkowitz, D.E. Arginase modulates myocardial contractility by a nitric oxide synthase 1-dependent mechanism (2006), Proc. Natl. Acad. Sci. USA, 103, 4759-4764.
[Holan 2006] Holan, V.; Pindjakova, J.; Krulova, M.; Neuwirth, A.; Fric, J.; Zajicova, A. Production of nitric oxide during graft rejection is regulated by the Th1/Th2 balance, the arginase activity, and L-arginine metabolism (2006), Transplantation, 81, 1708-1715.
[Schnorr 2008] Schnorr, O.; Brossette, T.; Momma, T.Y.; Kleinbongard, P.; Keen, C.L.; Schroeter, H.; Sies, H. Cocoa flavanols lower vascular arginase activity in human endothelial cells in vitro and in erythrocytes in vivo (2008), Arch. Biochem. Biophys., 476, 211-215.
[Matthiesen 2008] Matthiesen, S.; Lindemann, D.; Warnken, M.; Juergens, U.R.; Racke, K. Inhibition of NADPH oxidase by apocynin inhibits lipopolysaccharide (LPS) induced up-regulation of arginase in rat alveolar macrophages (2008), Eur. J. Pharmacol., 579, 403-410.
[Demougeot 2007] Demougeot, C.; Prigent-Tessier, A.; Bagnost, T.; Andre, C.; Guillaume, Y.; Bouhaddi, M.; Marie, C.; Berthelot, A. Time course of vascular arginase expression and activity in spontaneously hypertensive rats (2007), Life Sci., 80, 1128-1134.
[Belik 2008] Belik, J.; Shehnaz, D.; Pan, J.; Grasemann, H. Developmental changes in arginase expression and activity in the lung (2008), Am. J. Physiol. Lung Cell Mol. Physiol., 294, L498-L504.
[Shishova 2009] Shishova, E.Y.; Di Costanzo, L.; Emig, F.A.; Ash, D.E.; Christianson, D.W. Probing the specificity determinants of amino acid recognition by arginase (2009), Biochemistry, 48, 121-131.
[Viator 2008] Viator, R.J.; Rest, R.F.; Hildebrandt, E.; McGee, D.J. Characterization of Bacillus anthracis arginase: effects of pH, temperature, and cell viability on metal preference (2008), BMC Biochem., 9, 15.
[Dowling 2008] Dowling, D.P.; Di Costanzo, L.; Gennadios, H.A.; Christianson, D.W. Evolution of the arginase fold and functional diversity (2008), Cell. Mol. Life Sci., 65, 2039-2055.
[Leopoldini 2009] Leopoldini, M.; Russo, N.; Toscano, M. Determination of the catalytic pathway of a manganese arginase enzyme through density functional investigation (2009), Chemistry, 15, 8026-8036.
[Venkatakrishnan 2010] Venkatakrishnan, P.; Nakayasu, E.S.; Almeida, I.C.; Miller, R.T. Arginase activity in mitochondria - an interfering factor in nitric oxide synthase activity assays (2010), Biochem. Biophys. Res. Commun., 394, 448-452.
[Srivastava 2010a] Srivastava, A.; Dwivedi, N.; Sau, A.K. Role of a disulphide bond in Helicobacter pylori arginase (2010), Biochem. Biophys. Res. Commun., 395, 348-351.
[Azizian 2010] Azizian, H.; Bahrami, H.; Pasalar, P.; Amanlou, M. Molecular modeling of Helicobacter pylori arginase and the inhibitor coordination interactions (2010), J. Mol. Graph. Model., 28, 626-635.
[Srivastava 2010b] Srivastava, A.; Sau, A.K. Biochemical studies on Helicobacter pylori arginase: insight into the difference in activity compared to other arginases (2010), IUBMB Life, 62, 906-915.
[Srivastava 2011] Srivastava, A.; Dwivedi, N.; Samanta, U.; Sau, A.K. Insight into the role of a unique SSEHA motif in the activity and stability of Helicobacter pylori arginase (2011), IUBMB Life, 63, 1027-1036.
[Zhang 2011] Zhang, J.; Zhang, X.; Wu, C.; Lu, D.; Guo, G.; Mao, X.; Zhang, Y.; Wang, D.C.; Li, D.; Zou, Q. Expression, purification and characterization of arginase from Helicobacter pylori in its apo form (2011), PLoS ONE, 6, e26205.
[Agunloye 2019] Agunloye, O.M.; Oboh, G.; Ademiluyi, A.O.; Ademosun, A.O.; Akindahunsi, A.A.; Oyagbemi, A.A.; Omobowale, T.O.; Ajibade, T.O.; Adedapo, A.A. Cardio-protective and antioxidant properties of caffeic acid and chlorogenic acid Mechanistic role of angiotensin converting enzyme, cholinesterase and arginase activities in cyclosporine induced hypertensive rats (2019), Biomed. Pharmacother., 109, 450-458 .